Caption: Interaction networks of signal transduction molecules in KRASm/WT− and KRASm/WT+ NSCLC models. Spearman rank-order correlation coefficients of RPPA-based continuous values greater than 0.90 across the 183 measured analytes are displayed using network maps. Protein networks of KRASm/WT− (A549, H2122) show high levels of interaction with most proteins contained within three main clusters (A). Cell cycle regulators and proteins belonging to the apoptotic pathway are highlighted with red and pink circles, respectively. Network of KRASm/WT+ cell lines (H1734, H23, H358) shows fewer interconnections compared to the KRASm/WT− cells (B). Receptor tyrosine kinase, MAPK signaling molecules and members of the PKC family are highlighted in red and green, respectively. Ras-GFR-1 is highlighted in yellow in both maps.
Paper: Wild-Type KRAS Allele Effects on Druggable Targets in KRAS Mutant Lung Adenocarcinomas. Elisa Baldelli, et al. Genes (Basel). 2021 Sep;12(9):1402. PMC8467269, F3
Pathway figure: Wild-Type KRAS Allele Effects on Druggable Targets in KRAS Mutant Lung Adenocarcinomas
